Antipain
Homo sapiens, Comparative Toxicogenomics Database, MeSH D000976

Antipain results in decreased activity of protein:
- CTSD (PMID 33380422)
- KLK8 (PMID 16800733)

Interactions in context:
- Antipain inhibits the reaction [KRAS protein mutant form results in increased expression of AGT protein] (PMID 33380422)

Effects on cell and tissue processes:
- [Antipain co-treated with phenylalanyl-prolyl-arginine-chloromethyl ketone] results in decreased cell population proliferation, in Lung, Cell Line, Tumor (PMID 33380422)
